TAGE theory in LSRD
Toxic AGEs (TAGE) Cause Lifestyle-Related Diseases. Masayoshi Takeuchi, et al. Antioxidants (Basel). 2024 Nov;13(11). PMC11591050, F5

TAGE theory in LSRD. Habitual intake of sugar/HFCS and dietary AGEs causes excessive production of intracellular GA by activating the Glu/Fru metabolic pathway. GA binds to intracellular proteins to generate and accumulate TAGE, a type of GA-AGEs, which causes cell damage and cell death due to a decrease in proteostasis. As a result, TAGE leak out of cells and contribute to the onset/progression of LSRD, coupled with the action of the RAGE. Furthermore, since fluctuations in the blood TAGE levels are strongly correlated with the onset/progression of LSRD, including pre-disease states, it is expected that the onset of diseases can be predicted. This insight may support the prevention of LSRD and the extension of a healthy lifespan. SSB, sugar-sweetened beverages; HFCS, high-fructose corn syrup; AGEs, advanced glycation end-products; GA, glyceraldehyde; TAGE, toxic AGEs; RAGE, receptor for AGEs; ROS, reactive oxygen species; LSRD, lifestyle-related diseases; P-NH2, free amino residue of protein
